Organism: Homo sapiens

Ligands in cell-cell communication lists:
- C3 (Complement C3): listed by CellTalkDB, Cellinker (via LIANA), ConnectomeDB2025, ICELLNET v2, LIANA consensus, LRdb, NicheNet v2, OmniPath ligrecextra, Ramilowski 2015, connectomeDB2020, iTALK; Innate immune: Complement; secreted ligand; literature supported; stimulation; PMID 9988761, 2551147, 10382758, 18796626, 27013439, 2141838
- C4A (Complement C4-A): listed by CellTalkDB, Cellinker (via LIANA), ConnectomeDB2025, LIANA consensus, LRdb, NicheNet v2, OmniPath ligrecextra, Ramilowski 2015, connectomeDB2020, iTALK; secreted ligand; literature supported; PMID 8422437, 10528211
- C1QA (Complement C1q subcomponent subunit A): listed by CellTalkDB, Cellinker (via LIANA), ConnectomeDB2025, LIANA consensus, LRdb, NicheNet v2, OmniPath ligrecextra, Ramilowski 2015, iTALK; literature supported; PMID 10528211
- C4B (Complement C4-B): listed by CellTalkDB, ConnectomeDB2025, LIANA consensus, LRdb, OmniPath ligrecextra, Ramilowski 2015, connectomeDB2020, iTALK; secreted ligand; literature supported; PMID 10528211
- CD55 (Complement decay-accelerating factor): listed by CellTalkDB, Cellinker (via LIANA), LIANA consensus, LRdb, NicheNet v2, OmniPath ligrecextra, Ramilowski 2015, iTALK; literature supported; PMID 11694537
- CRP (C-reactive protein): listed by CellTalkDB, ConnectomeDB2025, LIANA consensus, NicheNet v2; PMID 8906746
- C4B+2: listed by Cellinker (via LIANA)
- C4B_2: listed by NicheNet v2

Receptor: CR1
Protein name: Complement receptor type 1